Curated chemical-gene interactions, Comparative Toxicogenomics Database
Organism: Mystus vittatus

The compound results in increased expression of protein:
- GOT1, GPT (PMID 7245243)

Compound: Carbofuran (MeSH D002235)
